An enzyme

## Reaction
- Transfers an N-acetyl-D-glucosamine residue from UDP-N-acetyl-D-glucosamine to the 4-position of a mannose linked alpha-(1->6) to the core mannose of high-mannose oligosaccharides produced by Dictyostelium discoideum

This enzyme is high-mannose-oligosaccharide beta-1,4-N-acetylglucosaminyltransferase.
EC 2.4.1.197
Class: Transferases > Glycosyltransferases > Hexosyltransferases
Systematic name: UDP-N-acetyl-D-glucosamine:high-mannose-oligosaccharide 4-beta-N-acetylglucosaminyltransferase
Also called: uridine diphosphoacetylglucosamine-oligosaccharide acetylglucosaminyltransferase; acetylglucosamine-oligosaccharide acetylglucosaminyltransferase; UDP-GlcNAc:oligosaccharide beta-N-acetylglucosaminyltransferase; UDP-N-acetyl-D-glucosamine:high-mannose-oligosaccharide beta-1,4-N-acetylglucosaminyltransferase

## Comment
- The activity of the intersecting mannose residue as acceptor is dependent on two other mannose residues attached by alpha-1,3 and alpha-1,6 links.

## History
- EC 2.4.1.197 created 1992

## References
- Sharkey DJ and Kornfeld R. Identification of an N-acetylglucosaminyltransferase in Dictyostelium discoideum that transfers an "intersecting" N-acetylglucosamine residue to high mannose oligosaccharides. J Biol Chem 264:10411-9 (1989) PMID:2525124
